Reaction: L-proline (MNXM114) + NH4(+) (MNXM729302) = L-prolinamide (MNXM4913) + H2O (WATER)
Mass and charge balanced.
Compounds:
- L-proline (MNXM114; chebi:60039), C5H9NO2, charge 0, SMILES O=C([O-])[C@@H]1CCC[NH2+]1
- NH4(+) (MNXM729302; chebi:28938), H4N, charge 1, SMILES [H][N+]([H])([H])[H]
- L-prolinamide (MNXM4913; chebi:58495), C5H11N2O, charge 1, SMILES NC(=O)[C@@H]1CCC[NH2+]1
- H2O (WATER; mnx:WATER), H2O, charge 0, SMILES [H]O[H]

The same reaction in each source database:
- KEGG: L-Prolinamide + H2O <=> L-Proline + Ammonia
- MetaCyc: L-proline amide + H2O => L-proline + ammonium
- Rhea: L-prolinamide + H2O = L-proline + NH4(+)
- ModelSEED: H2O + L-Prolinamide = NH3 + L-Proline
- ModelSEED: H2O + L-Prolinamide = L-Proline + NH4+

Names: L-prolinamide amidohydrolase; (S)-piperidine-2-carboxamide amidohydrolase; L-amino acid amidase; L-proline amide hydrolase; LaaA; R09650; S-stereoselective piperazine-2-tert-butylcarboxamide hydrolase
EC numbers: 3.5.1.101 (L-proline amide hydrolase)
Source identifiers: KEGG R09650, MetaCyc RXN-10758, Rhea 26510, ModelSEED rxn16493, ModelSEED rxn41028
MetaNetX MNXR113064
